Regulated operon: yycOPQ
Species: Bacillus subtilis 168
Database: DBTBS 4.1

Genes
Genes Synonyms Direction Genome position Function COG ID
yycO
- 4138800..4139537 COG3863S
yycP
- 4137626..4138789

 
yycQ
- 4137362..4137610

 

Operon evidence: Northern blotting
Reference: BSORF
Comments: The Northern blotting result in BSORF suggests an mRNA transcript of about 2.2 kb, which would correspond to a yycOPQ transcript. The transcription map drawn in BSORF, however, shows a yycOP transcript; no Northern blotting experiment was done with a yycQ probe.

Promoters

No Data

Terminator

Terminator sequence Absolute position Position from stop codon Free energy [kcal/mol] Downstream of
ATGAAGAGACTGGTGTGAAGTCTCTTTTTTTGTTGAACC
     >>>>>>       <<<<<<
4137329..4137347
15..33
-9.1
yycQ
